Pathway: protein pupylation
Organism: Kineococcus radiotolerans (strain ATCC BAA-149 / DSM 14245 / SRS30216)

Class: Protein modification

Member: Pup--protein ligase, gene pafA (Krad_1875), UniProt A6W972, EC 6.3.1.19
  ATP + [prokaryotic ubiquitin-like protein]-L-glutamate + [protein]-L-lysine = ADP + phosphate + N(6)-([prokaryotic ubiquitin-like protein]-gamma-L-glutamyl)-[protein]-L-lysine.
  Function: Catalyzes the covalent attachment of the prokaryotic ubiquitin-like protein modifier Pup to the proteasomal substrate proteins, thereby targeting them for proteasomal degradation. This tagging system is termed pupylation. The ligation reaction involves the side-chain carboxylate of the C-terminal glutamate of Pup and the side-chain amino group of a substrate lysine.
  Evidence for the pathway: by sequence model
